SynGO synapse annotation of Hcn1
Organism: Mus musculus
Type: Gene Ontology causal activity model
Rationale: Fig.2: "HCN1 Deletion Increases Magnitude and Prolongs Duration of Distal Ca2+ Events" Fig.3: "Pharmacological Blockade of Ih with ZD7288 Increases Amplitude and Duration of Distal Ca2+ Events" Fig.5: "Acute Blockade of Ih Prolongs Duration of the Long-Lasting Dendritic Depolarization in Response to PP but Not SC Stimulation" Fig.6: "Ca2+ Signals in Distal Dendrites Are Initiated by Activation of NMDA and AMPA Receptors, and Mediated by Ni2+-Insensitive T-Type and N-Type Voltage-Gated Ca2+ Channels" Fig.8: "Coapplication of ZD7288 with Elevated KCl Prevents the Hyperpolarization Induced by Ih Blockade and Inhibits Ca2+ Spike Enhancement" Note: the involvement of HCN1 in regulation of NMDA and AMPAR currents places the function of HCN1 in the synaptic scope.. Experimental description: - "Horizontal brain slices were prepared from P30-P50 HCN1 KO mice (-/-) or wild-type (+/+) littermates"
Gene products: Hcn1

Annotated activities:
1. activity of Hcn1 [genetically encoded fluorescent electrophysiology assay, knockout, patch-clamp recording, pharmacological assay: PMID 18093528]
   part of: regulation of postsynaptic membrane potential (occurs in glutamatergic synapse (part of hippocampal formation)) [PMID 18093528]